A biochemical reaction

Equation:
alpha-Isomaltosyl-(1->3)-alpha-isomaltosyl-(1->4)-maltotriose <=> Cyclobis-1,6-alpha-nigerosyl + Maltotriose

Compounds:
  Maltotriose (C01835, C18H32O16)
  Cyclobis-1,6-alpha-nigerosyl (C21655)
  alpha-Isomaltosyl-(1->3)-alpha-isomaltosyl-(1->4)-maltotriose (C22498)

The reaction described above: alpha-isomaltosyl-(1->3)-1,4-alpha-D-glucan:1,4-alpha-D-glucan 3-alpha-isomaltosyltransferase
KEGG reaction R12985

Enzymes:
  isomaltosyltransferase (EC 2.4.1.387)
